Swainston2016 - Reconstruction of human metabolic network (Recon 2.2) (BioModels MODEL1603150001): Pentose phosphate pathway
Organism: Homo sapiens
35 reactions and 22 genes.

- ATP(4-) + 2-deoxy-D-ribose -> ADP(3-) + H+ + 2-deoxy-D-ribose 5-phosphate(2-) in the cytoplasm. Deoxyribokinase (EC 2.7.1.15), encoded by RBKS. PMID 9693094.
- 2-deoxy-D-ribose 5-phosphate(2-) -> acetaldehyde + glyceraldehyde 3-phosphate(2-) in the cytoplasm. deoxyribose-phosphate aldolase (EC 4.1.2.4), encoded by DERA.
- glyceraldehyde 3-phosphate(2-) + sedoheptulose 7-phosphate(2-) <-> D-fructose 6-phosphate(2-) + D-erythrose 4-phosphate(2-) in the cytoplasm. transaldolase (EC 2.2.1.2), encoded by TALDO1.
- D-xylulose 5-phosphate(2-) + D-erythrose 4-phosphate(2-) <-> glyceraldehyde 3-phosphate(2-) + D-fructose 6-phosphate(2-) in the cytoplasm. transketolase (EC 2.2.1.1), encoded by TKT or TKTL1 or TKTL2. SMP Two reactions for transketolase: TKT1 and TKT2
- alpha-D-ribofuranose 5-phosphate + D-xylulose 5-phosphate(2-) <-> glyceraldehyde 3-phosphate(2-) + sedoheptulose 7-phosphate(2-) in the cytoplasm. transketolase (EC 2.2.1.1), encoded by TKT or TKTL1 or TKTL2. SMP Two reactions for transketolase: TKT1 and TKT2
- 2-deoxy-D-ribofuranose 1-phosphate(2-) <-> 2-deoxy-D-ribose 5-phosphate(2-) in the cytoplasm. 2-Deoxy-D-ribose 1-phosphate 1,5-phosphomutase Pentose phosphate pathway EC:5.4.2.7, encoded by PGM2. PMID 3023765.
- ATP(4-) + D-gluconate <-> ADP(3-) + H+ + 6-phosphonatooxy-D-gluconate in the cytoplasm. RE0124 (EC 2.3.1.57), no gene assigned. PMID 10978316. IT - fixed proton
- NADP(3-) + 6-phosphonatooxy-D-gluconate -> NADPH(4-) + CO2 + D-ribulose 5-phosphate(2-) in the cytoplasm. phosphogluconate dehydrogenase (EC 1.1.1.44), encoded by PGD. PMID 13575411, 4382012. coefficient changed to 3
- H+ + NADPH(4-) + L-arabinose -> NADP(3-) + L-arabinitol in the cytoplasm. arabinose reductase (EC 1.1.1.21), encoded by AKR1A1 or AKR1B1 or AKR7A2. PMID 12071861, 12359133, 15234337, 9823300.
- NAD(1-) + L-arabinitol <-> H+ + NADH(2-) + L-xylulose in the cytoplasm. L-arabinitol 4-dehydrogenase (EC 1.1.1.12), no gene assigned. PMID 12359133, 13922173, 15234337.
- NAD(1-) + L-gulonate <-> H+ + NADH(2-) + 3-dehydro-L-gulonate in the cytoplasm. L-gulonate 3-dehydrogenase (EC 1.1.1.45), no gene assigned. PMID 6821187.
- H+ + 3-dehydro-L-gulonate <-> CO2 + L-xylulose in the cytoplasm. dehydro-L-gulonate decarboxylase (EC 4.1.1.34), no gene assigned. PMID 6821187.
- H+ + NADPH(4-) + L-xylulose <-> NADP(3-) + xylitol in the cytoplasm. xylulose reductase (EC 1.1.1.10), encoded by DCXR. PMID 11882650, 6821187.
- NADP(3-) + D-glucopyranose 6-phosphate(2-) <-> H+ + NADPH(4-) + 6-O-phosphonato-D-glucono-1,5-lactone(2-) in the cytoplasm. glucose 6-phosphate dehydrogenase (EC 1.1.1.49), encoded by G6PD. JLR - a reversible reaction that is otherwise identical to ZWF
- H2O + 6-O-phosphonato-D-glucono-1,5-lactone(2-) -> H+ + 6-phosphonatooxy-D-gluconate in the cytoplasm. 6-phosphogluconolactonase (EC 3.1.1.31), encoded by PGLS. SMP Net reaction same as described in Lehringer 334
- NAD(1-) + xylitol <-> H+ + NADH(2-) + D-xylulose in the cytoplasm. xylitol dehydrogenase (D-xyulose-forming) (EC 1.1.1.9), no gene assigned. PMID 6821187.
- NAD(1-) + xylitol <-> H+ + NADH(2-) + L-xylulose in the cytoplasm. xylitol:NAD oxidoreductase Pentose and glucuronate interconversions EC:1.1.1.15, no gene assigned. PMID 13373783.
- H+ + NADH(2-) + D-ribose <-> NAD(1-) + D-ribitol in the cytoplasm. Ribitol:NAD+ 2-oxidoreductase Pentose and glucuronate interconversions EC:1.1.1.56 (EC 1.1.1.21), no gene assigned. PMID 15234337.
- ATP(4-) + D-xylulose -> ADP(3-) + H+ + D-xylulose 5-phosphate(2-) in the cytoplasm. xylulokinase (EC 2.7.1.17), encoded by XYLB.
- D-ribulose 5-phosphate(2-) <-> D-xylulose 5-phosphate(2-) in the cytoplasm. ribulose 5-phosphate 3-epimerase (EC 5.1.3.1), encoded by RPE.
- alpha-D-ribofuranose 5-phosphate <-> D-ribulose 5-phosphate(2-) in the cytoplasm. ribose-5-phosphate isomerase (EC 5.3.1.6), encoded by RPIA.
- NAD(1-) + D-glucopyranose 6-phosphate(2-) <-> H+ + NADH(2-) + 6-O-phosphonato-D-glucono-1,5-lactone(2-) in the endoplasmic reticulum. glucose-6-phosphate dehydrogenase, endoplasmic reticulum (EC 1.1.1.47), encoded by H6PD. PMID 10349511, 12831846, 2156506.
- NADP(3-) + D-glucopyranose 6-phosphate(2-) <-> H+ + NADPH(4-) + 6-O-phosphonato-D-glucono-1,5-lactone(2-) in the endoplasmic reticulum. glucose 6-phosphate dehydrogenase, endoplasmic reticulum (EC 1.1.1.47), encoded by G6PD or H6PD. PMID 10349511, 12831846, 2156506.
- H2O + 6-O-phosphonato-D-glucono-1,5-lactone(2-) -> H+ + 6-phosphonatooxy-D-gluconate in the endoplasmic reticulum. 6-phosphogluconolactonase, endoplasmic reticulum (EC 3.1.1.31), encoded by H6PD. PMID 10349511, 12831846, 2156506. SMP Net reaction same as described in Lehringer 334 NCD
- NADP(3-) + 6-phosphonatooxy-D-gluconate -> NADPH(4-) + CO2 + D-ribulose 5-phosphate(2-) in the endoplasmic reticulum. phosphogluconate dehydrogenase, endoplasmic reticulum (EC 1.1.1.44), encoded by PGD. PMID 2156506. SMP Note no proton generation by the the reaction NCD
- H+ + NADPH(4-) + D-glucuronate <-> NADP(3-) + L-gulonate in the endoplasmic reticulum. gulonate dehydrogenase, endoplasmic reticulum (EC 1.1.1.19), no gene assigned. PMID 9296457.
- alpha-D-ribofuranose 5-phosphate <-> D-ribulose 5-phosphate(2-) in the endoplasmic reticulum. D-Ribose-5-phosphate ketol-isomerase Pentose phosphate pathway EC:5.3.1.6, no gene assigned. PMID 14690456, 14988808, 15234337, 2843500.
- alpha-D-ribose 1-phosphate(2-) <-> alpha-D-ribofuranose 5-phosphate in the cytoplasm. phosphopentomutase (EC 5.4.2.7), encoded by PGM1 or PGM2.
- ATP(4-) + alpha-D-ribofuranose 5-phosphate -> H+ + AMP(2-) + 5-O-phosphonato-alpha-D-ribofuranosyl diphosphate(5-) in the cytoplasm. phosphoribosylpyrophosphate synthetase (EC 2.7.6.1), encoded by PRPS1 or PRPS1L1 or PRPS2.
- ATP(4-) + D-ribose -> ADP(3-) + H+ + alpha-D-ribofuranose 5-phosphate in the cytoplasm. ribokinase (EC 2.7.1.15), encoded by RBKS.
- ATP(4-) + D-ribulose -> ADP(3-) + H+ + D-ribulose 5-phosphate(2-) in the cytoplasm. D-ribulokinase (EC 2.7.1.47), encoded by RBKS. PMID 15234337.
- H2O + UDP-alpha-D-glucuronate(3-) -> 2 H+ + UMP(2-) + 1-phospho-alpha-D-glucuronic acid in the cytoplasm. UDPglucuronate uridine-monophosphohydrolase, no gene assigned.
- H2O + 1-phospho-alpha-D-glucuronic acid -> phosphate + D-glucuronate in the cytoplasm. Glucuronate 1-phosphate phosphatase, no gene assigned.
- H2O + UDP-alpha-D-glucuronate(3-) -> H+ + UDP(3-) + D-glucuronate in the cytoplasm. UDPglucuronate uridine-diphosphohydrolase (EC 2.4.1.17, 3.2.1), no gene assigned. PMID 9296457.
- H2O + Glycylphenylalanine <-> glycine + L-phenylalanine in the cytoplasm. hydrolysis of glycylphenylalanine (EC 3.4.11.2, 3.4.13), no gene assigned. most probable reaction. added during gap filling.

Genes: AKR1A1, AKR1B1, AKR7A2, RBKS, DERA, H6PD, G6PD, PGD, PGLS, PGM1, PGM2, PRPS1, PRPS1L1, PRPS2, RPE, RPIA, TALDO1, TKT, TKTL1, TKTL2, XYLB, DCXR